# Penicillin G potassium (USP)
KEGG drug D01053
Also called: Benzylpenicillin potassium (JP18); Pfizerpen (TN)

[Properties]
* Formula: C16H17N2O4S. K
* Exact mass: 372.0546
* Mol weight: 372.48

[Efficacy]
* Antibacterial, Cell wall biosynthesis inhibitor

[Diseases]
* Pneumonia due to Streptococcus pneumoniae
* Endocarditis
* Anthrax
* Actinomycosis
* Botulism
* Gas gangrene
* Tetanus
* Diphtheria
* Listeria infections
* Pasteurella infections
* Haverhill fever
* Rat bite fever
* Gonococcal infections
* Syphilis
* Meningococcal meningitis

[Targets]
* penicillin binding protein

[Pathways of the targets]
* Peptidoglycan biosynthesis (ko00550)

[Metabolism]
* Transporter: SLC22A8

[Class]
* Antibacterial
* DG01710  beta-Lactam antibiotic
* DG01713  Penicillin skeleton group
* DG01480  Penicillin
* DG01778  beta-Lactamase sensitive penicillin
* Transporter substrate
* DG02860  SLC22A8 substrate

[Classification]
* Anatomical Therapeutic Chemical (ATC) classification > J ANTIINFECTIVES FOR SYSTEMIC USE > J01 ANTIBACTERIALS FOR SYSTEMIC USE > J01C BETA-LACTAM ANTIBACTERIALS, PENICILLINS > J01CE Beta-lactamase sensitive penicillins > J01CE01 Benzylpenicillin
* Anatomical Therapeutic Chemical (ATC) classification > S SENSORY ORGANS > S01 OPHTHALMOLOGICALS > S01A ANTIINFECTIVES > S01AA Antibiotics > S01AA14 Benzylpenicillin
* USP drug classification > Antibacterials > Beta-lactam, Penicillins > Penicillin G
* Therapeutic category of drugs in Japan > 6  Agents against pathologic organisms and parasites > 61  Antibiotics > 611  Acting mainly on gram-positive bacteria > 6111  Penicillins
* Drug groups > Antibacterial > DG01710  beta-Lactam antibiotic > DG01713  Penicillin skeleton group > DG01480  Penicillin > DG00534  Benzylpenicillin
* Drug groups > Antibacterial > DG01778  beta-Lactamase sensitive penicillin > DG00534  Benzylpenicillin
* Drug groups > Transporter substrate > DG02860  SLC22A8 substrate
* Drug classes > Antibacterial > DG01480  Penicillin
* Antimicrobials > Antibacterials > Cell wall biosynthesis inhibitor, beta-lactam > beta-Lactamase sensitive penicillin
* Drugs listed in the Japanese Pharmacopoeia > Chemicals
* Drug metabolizing enzymes and transporters [br08309.html] > Drug transporters

[Comment]
* Therapeutic category: 6111
* ATC code: J01CE01 S01AA14
* Chemical structure group: DG00534
* Product (DG00534): D01053<JP/US> D02157<JP/US> D05408<US>

[Cross-references]
* CAS: 113-98-4
* PubChem: 7848116
* ChEBI: 7963
* LigandBox: D01053
* NIKKAJI: J9.869H
